Organism: Arabidopsis thaliana
Source: AraCyc PMN 17

Reactions in order:
1. a 1-acyl,2-oleoyl-sn-glycerol + CDP-choline => a 1-acyl-2-oleoyl-sn-glycero-3-phosphocholine + CMP + H+ (EC 2.7.8.2)
   no enzyme is linked to this step in the database
2. a 1-acyl-2-oleoyl-sn-glycero-3-phosphocholine + dioxygen + a ferrocytochrome b5 + H+ => a 1-acyl-2-ricinoleoyl-sn-glycero-3-phosphocholine + H2O + a ferricytochrome b5 (EC 1.14.18.4)
   no enzyme is linked to this step in the database
3. a 1-acyl-2-ricinoleoyl-sn-glycero-3-phosphocholine + coenzyme A <=> ricinoleoyl-CoA + a 1-acyl-2-lyso-sn-glycero-3-phosphocholine (EC 2.3.1.23)
   no enzyme is linked to this step in the database

Genes (1): LPLAT1

The pathway described above is: ricinoleate biosynthesis

Identifier: PWY-7618
Pathway class: Unsaturated Fatty Acid Biosynthesis; Hydroxylated Fatty Acid Biosynthesis
Linked pathways: oleoyl-CoA -> oleate biosynthesis I (plants)
References: PMID 7624314, 11171267, 16661734, 8784737

Summary:
General Background Plants contain significant amounts of hydroxy fatty acids in their sphingolipids. Ricinoleate occurs throughout the plant kingdom and is common in some species in particular. Castor oil extracted from Ricinus communis contains almost 90% ricinoleate. Ricinoleate is produced in large scale and used to produce sebacate, which is used in the production of some types of nylon and for production of high temperature greases for jet engines. About This Pathway The seeds of Arabidopsis [PMID 11171267] and Ricinus [PMID 16661734] accumulate the hydroxylated fatty acid ricinoleate. The key enzyme in ricinoleate biosynthesis is EC 1.14.18.4, phosphatidylcholine 12-monooxygenase [PMID 9680976]. The enzyme was originally characterized from Ricinus communis (castor bean). It is only expressed in developing seeds [PMID 17672910, 22319559] and s very similar to membrane-bound desaturases [PMID 7624314]. The in vivo substrate for the enzyme is 1-acyl-2-oleoyl-sn-glycero-3-phosphocholine [PMID 8784737]. Although enzymes that liberate free fatty acids from their lipid and CoA derivatives exist in the cell, free fatty acids are considered toxic and therefore are very rare inside the cell (Ed Cahoon 2013, personal communication).
